Drug: Becaplermin (USAN/INN)
KEGG drug D03065
Also called: Regranex (TN)

Properties:
  Type: Peptide
  Sequence: SLGSLTIAEP AMIAECKTRT EVFEISRRLI DRTNANFLVW PPCVEVQRCS GCCNNRNVQC RPTQVQLRPV QVRKIEIVRK KPIFKKATVT LEDHLACKCE TVAAARPVT

Efficacy:
  Anti-ulcerative (skin)

Diseases:
  Diabetic neuropathic ulcers

Targets:
  PDGFRB

Pathways of the targets:
  MAPK signaling pathway (hsa04010)
  Focal adhesion (hsa04510)
  Gap junction (hsa04540)
  Regulation of actin cytoskeleton (hsa04810)

Classification:
  Anatomical Therapeutic Chemical (ATC) classification > A ALIMENTARY TRACT AND METABOLISM > A01 STOMATOLOGICAL PREPARATIONS > A01A STOMATOLOGICAL PREPARATIONS > A01AD Other agents for local oral treatment > A01AD08 Becaplermin
  Anatomical Therapeutic Chemical (ATC) classification > D DERMATOLOGICALS > D03 PREPARATIONS FOR TREATMENT OF WOUNDS AND ULCERS > D03A CICATRIZANTS > D03AX Other cicatrizants > D03AX06 Becaplermin
  USP drug classification > Dermatological Agents > Dermatological Agents, Other > Wound Care Agents > Becaplermin
  Target-based classification of drugs > Protein kinases > Receptor tyrosine kinases (RTK) > PDGFR family > PDGFRB

Comment:
  recombinant platelet-derived growth factor BB (PDGF-BB)
  ATC code: A01AD08 D03AX06

Cross-references:
  CAS: 165101-51-9
  PubChem: 17397220
